Pentose phosphate pathway in Herpetosiphon aurantiacus (strain ATCC 23779 / DSM 785 / 114-95)

Class: Carbohydrate degradation

Sub-pathway: D-glyceraldehyde 3-phosphate and beta-D-fructose 6-phosphate from D-ribose 5-phosphate and D-xylulose 5-phosphate (non-oxidative stage)
Step 2 of 3: Transaldolase, gene tal (Haur_4411), UniProt A9AZ03, EC 2.2.1.2
  D-sedoheptulose 7-phosphate + D-glyceraldehyde 3-phosphate = D-erythrose 4-phosphate + beta-D-fructose 6-phosphate [RHEA:17053]
  Location: Cytoplasm
  Evidence for the pathway: by sequence model
